Reaction: H(+) + formate + Methionyl peptide = Formyl-L-methionyl peptide + H2O
Mass and charge balanced.
Compounds:
- H(+) (MNXM1; mnx:PROTON), H, charge 1, SMILES [H+]
- formate (MNXM39; chebi:15740), CHO2, charge -1, SMILES [H]C(=O)[O-]
- Methionyl peptide (MNXM726376; sabiorkM:13507), C11H17N4O5S*3, charge 0, SMILES [*]C(NC(=O)C([*])NC(=O)C([*])NC(=O)C(N)CCSC)C(=O)O
- Formyl-L-methionyl peptide (MNXM739069; sabiorkM:13506), C12H17N4O6S*3, charge 0, SMILES [*]C(NC(=O)C([*])NC(=O)C([*])NC(=O)C(CCSC)NC=O)C(=O)O
- H2O (WATER; mnx:WATER), H2O, charge 0, SMILES [H]O[H]

The same reaction in each source database:
- SABIO-RK: H2O + Formyl-L-methionyl peptide = Formate + Methionyl peptide

Names: peptide deformylase
EC numbers: 3.5.1.88 (peptide deformylase)
Source identifiers: SABIO-RK 5233
MetaNetX MNXR149261
